Organism: Bacillus thuringiensis (strain Al Hakam)

Sub-pathway: D-glyceraldehyde 3-phosphate and glycerone phosphate from D-glucose
Step 2 of 4: Glucose-6-phosphate isomerase, gene pgi (BALH_4440), UniProt A0RK94, EC 5.3.1.9
  alpha-D-glucose 6-phosphate = beta-D-fructose 6-phosphate [RHEA:11816]
  Location: Cytoplasm
  Function: Catalyzes the reversible isomerization of glucose-6-phosphate to fructose-6-phosphate.
  Evidence for the pathway: by sequence model
Step 3 of 4: ATP-dependent 6-phosphofructokinase, gene pfkA (BALH_4182), UniProt A0RJJ6, EC 2.7.1.11
  beta-D-fructose 6-phosphate + ATP = beta-D-fructose 1,6-bisphosphate + ADP + H(+) [RHEA:16109]
  Cofactors: Mg(2+)
  Regulation: Allosterically activated by ADP and other diphosphonucleosides, and allosterically inhibited by phosphoenolpyruvate.
  Location: Cytoplasm
  Evidence for the pathway: by sequence model

Sub-pathway: pyruvate from D-glyceraldehyde 3-phosphate
Step 2 of 5: Phosphoglycerate kinase, gene pgk (BALH_4630), UniProt A0RKS6, EC 2.7.2.3
  (2R)-3-phosphoglycerate + ATP = (2R)-3-phospho-glyceroyl phosphate + ADP [RHEA:14801]
  Location: Cytoplasm
  Evidence for the pathway: by sequence model
Step 3 of 5: 2,3-bisphosphoglycerate-dependent phosphoglycerate mutase, gene gpmA (BALH_2240), UniProt A0RE96, EC 5.4.2.11
  (2R)-2-phosphoglycerate = (2R)-3-phosphoglycerate [RHEA:15901]
  Function: Catalyzes the interconversion of 2-phosphoglycerate and 3-phosphoglycerate.
  Evidence for the pathway: by sequence model
Step 3 of 5: 2,3-bisphosphoglycerate-independent phosphoglycerate mutase, gene gpmI (BALH_4628), UniProt A0RKS4, EC 5.4.2.12
  (2R)-2-phosphoglycerate = (2R)-3-phosphoglycerate [RHEA:15901]
  Cofactors: Mn(2+)
  Evidence for the pathway: by sequence model
Step 4 of 5: Enolase, gene eno (BALH_4627), UniProt A0RKS3, EC 4.2.1.11
  (2R)-2-phosphoglycerate = phosphoenolpyruvate + H2O [RHEA:10164]
  Cofactors: Mg(2+)
  Location: Cytoplasm. Secreted. Cell surface
  Evidence for the pathway: by sequence model

Pathway: glycolysis (carbohydrate degradation) in Bacillus thuringiensis (strain Al Hakam).
